PPP1R12A: innate immunity interactions
Curated in InnateDB. Organism: Homo sapiens.

- IL16 interacts with PPP1R12A (physical association; IL16 dna). two hybrid, PMID 12923170; anti bait coimmunoprecipitation, leukocyte, PMID 12923170; affinity chromatography technology, PMID 12923170